Data on one enzyme class from the literature (BRENDA)
Reaction: 1-O-sinapoyl-beta-D-glucose + choline = D-glucose + Sinapoylcholine
Reaction and mechanism in Brassica napus: 1-O-sinapoyl-beta-D-glucose + choline = D-glucose + sinapoylcholine (catalytic mechanism, a double displacement ping-pong mechanism would require water exclusion from the active center to prevent hydrolysis. Since this assumption is not supported by the SCT structure model) [Milkowski 2010]
Natural substrates and products in Brassica napus: 1-O-sinapoyl-beta-D-glucose + choline -> D-glucose + sinapoylcholine [Regenbrecht 1985, Milkowski 2010]
Substrates and products in Brassica napus: 1-feruloyl-beta-D-glucose + choline -> D-glucose + feruloylcholine (40% as active as 1-sinapoylglucose) [Vogt 1993]; 1-O-sinapoyl-beta-D-glucose + choline => D-glucose + sinapoylcholine (no acceptors are betaine or CDP-choline; product: i.e. sinapine) [Vogt 1993]; 1-O-sinapoyl-beta-D-glucose + choline => D-glucose + sinapoylcholine (specific for 1-O-sinapoyl-beta-glucose; product: i.e. sinapine) [Vogt 1993]; 1-p-coumaroyl-beta-D-glucose + choline -> D-glucose + p-coumaroylcholine (25%) [Vogt 1993]; caffeoyl-beta-D-glucose + choline -> D-glucose + caffeoylcholine (poor substrate) [Vogt 1993]; 1-O-sinapoyl-beta-D-glucose + choline -> D-glucose + sinapoylcholine (product: i.e. sinapine) [Regenbrecht 1985]; 1-O-sinapoyl-beta-D-glucose + choline -> D-glucose + sinapoylcholine [Weier 2008]
Metals and ions in Brassica napus: no requirement for divalent cations [Vogt 1993]
Inhibitors (-) in Brassica napus: Cu2+ [Vogt 1993]; Hg2+ [Vogt 1993]; no inhibition by IAA, NEM, tosylphenylalanine chloromethylketone, diethylchlorocarbamate, p-nitrophenylchloroformate [Vogt 1993]; PMSF [Vogt 1993]
Specific activity in Brassica napus: 9.6 µmol/min/mg (purified enzyme) [Vogt 1993]; distribution [Regenbrecht 1985]
Function in Brassica napus: evolution (evolutionary ancestry of the sinapoyltransferases sinapoylglucose:L-malate sinapoyltransferase and sinapoylglucose:choline sinapoyltransferase with serine carboxypeptidases, molecular mechanisms, overview. Phylogenetic clustering of the sinapoyltransferases SMT and SCT and of sinapine esterase BnSCE3) [Milkowski 2010]; malfunction (down-regulation of BnSCT is accompanied by an increase in the level of free choline that is not channelled into sinapine) [Milkowski 2010]; metabolism (1-O-sinapoylglucose, produced by UDP-glucose:sinapate glucosyltransferase, SGT, during seed development, is converted to sinapine by sinapoylglucose:choline sinapoyltransferase , SCT, and hydrolyzed by sinapoylcholine (sinapine) esterase, SCE, in germinating seeds. The released sinapate feeds via sinapoylglucose into the biosynthesis of sinapoylmalate in the seedlings catalyzed by sinapoylglucose:L-malate sinapoyltransferase, SMT, pathway of sinapate ester biosynthesis, overview. The metabolic pool size of sinapoylglucose in brassicaceous plants is dependent on its turnover rate, developmentally regulated via differential expression of enzymes involved) [Milkowski 2010]; physiological function (in brassicaceous plants like Arabidpsis thaliana and Brassica napus sinapate is channelled via 1-O-sinapoyl-beta-glucose to various sinapate esters of which 2-O-sinapoyl-L-malate, a proven UV-shielding component, partially accumulates in vacuoles of the leaf epidermis) [Milkowski 2010]
Localisation in Brassica napus: inclusion body (the recombinant enzyme, expressed in Escherichia coli is exclusively present in inclusion bodies) [Milkowski 2004]
Source tissue in Brassica napus: seed (immature dark-green) [Vogt 1993, Regenbrecht 1985]; embryo (BnSCT1 promoter activity is uniformly distributed in cotyledons and the hypocotyl. In the surrounding tissues consisting of the single layer of peripheral endosperm cells (aleurone layer) and seed coat, the BnSCT1 promoter activity is restricted to the aleurone cell layer. These results confirm that BnSCT1 gene expression is driven by an inducible promoter that is specific for the tissues derived from double fertilization) [Weier 2008]; seed [Milkowski 2010]
Variants in Brassica napus: metabolic engineering by dsRNAi technique allowing effient gene silencing in a polyploid genetic background, silencing SCT. Suppression of SCT in Brassica napus results in a reduction of seed sinapine compared to the wild-type [Milkowski 2010]
Subunits in Brassica napus: dimer (2 * 28000, SDS-PAGE) [Vogt 1993]
Molecular weight in Brassica napus: amino acid composition and sequence [Vogt 1993]; 28000 Da (2 * 28000, SDS-PAGE) [Vogt 1993]; 65000 Da (gel filtration) [Vogt 1993]; structure model of 1-O-sinapoyl-beta-glucose:choline sinapoyltransferase based on homology with serine carboxypeptidases.The model confirms the main functional elements conserved within the SCPL protein family, i.e. hydrolase fold, catalytic triad, oxyanion hole and substrate recognition site [Stehle 2006]
pH optimum in Brassica napus: pI: 6.1 [Vogt 1993]; 6.6-7.2 [Vogt 1993]
Thermal stability in Brassica napus: 50 °C (15 min stable) [Vogt 1993]
Stability in Brassica napus: choline chloride stabilizes [Vogt 1993]; repeated freeze-thawing, stable to [Vogt 1993]
Storage in Brassica napus: -70°C, at least 2 months [Vogt 1993]; 4°C, 2 weeks [Vogt 1993]
Cloning in Brassica napus: expression in Escherichia coli, the protein is exclusively present in inclusion bodies [Milkowski 2004]; structure model of 1-O-sinapoyl-beta-glucose:choline sinapoyltransferase based on homology with serine carboxypeptidases. The model confirms the main functional elements conserved within the SCPL protein family, i.e. hydrolase fold, catalytic triad, oxyanion hole and substrate recognition site [Stehle 2006]; homology-based cloning strategy, DNA and amino acid sequence determination and analysis, phylogenetic analysis [Milkowski 2010]
Application in Brassica napus: nutrition (in crop plants, sinapate esters are antinutritive compounds. They contribute to the bitter taste and astringency of seed products. Sinapate esters form complexes with proteins during seed oil processing, thus compromising the use of the valuable seed meal for animal feed and preventing it from being used as human food supplement. Thus, there is a fundamental interest in reducing the amount of sinapate esters in the seed. Suppressing the expression of the key enzymes in sinapine synthesis, sinapoylglucose:choline O-napoyltransferase (BnSCT) and UDP-glucose:sinapate glucosyltransferase (BnSGT1), by techniques such as dsRNAi should by a valuable step in establishing Brassica napus, an important oil crop, as a protein crop as well) [Milkowski 2004]; agriculture (targeted metabolic engineering, designed to generate low-sinapate ester lines of Brassica napus, because sinaoate esters hamper to use of Brassica napus as animal feeding crop) [Milkowski 2010]
Natural substrates and products in Raphanus sativus: 1-O-sinapoyl-beta-D-glucose + choline -> D-glucose + sinapoylcholine (involved in sinapine biosynthesis) [Gräwe 1986]; 1-O-sinapoyl-beta-D-glucose + choline -> D-glucose + sinapoylcholine [Strack 1982, Regenbrecht 1985]
Substrates and products in Raphanus sativus: 1,2-di-O-sinapoyl-beta-D-glucose + choline -> 2-O-sinapoyl-beta-D-glucose + sinapoylcholine (best donor substrate) [Gräwe 1986]; 1-feruloyl-beta-D-glucose + choline -> D-glucose + feruloylcholine [Gräwe 1986]; 1-O-sinapoyl-beta-D-glucose + choline -> D-glucose + sinapoylcholine (no donors are 1-benzoylglucose, 1-galloylglucose, 6-sinapoylglucose, 3-sinapoylfructose; product: i.e. sinapine) [Gräwe 1986]; 1-O-sinapoyl-beta-D-glucose + choline -> D-glucose + sinapoylcholine (absolute acceptor specificity towards choline; product: i.e. sinapine) [Gräwe 1986, Strack 1982]; 1-p-coumaroyl-beta-D-glucose + choline -> D-glucose + p-coumaroylcholine (poor substrate) [Gräwe 1986]; 1-feruloyl-beta-D-glucose + choline -> D-glucose + feruloylcholine (40% as active as 1-sinapoylglucose) [Strack 1982]; 1-O-sinapoyl-beta-D-glucose + choline -> D-glucose + sinapoylcholine (ethanolamine, myo-inositol, citric, L-malic, L-tartaric, quinic or shikimic acid are no acceptors; product: i.e. sinapine) [Strack 1982]; 1-p-coumaroyl-beta-D-glucose + choline -> D-glucose + p-coumaroylcholine (13%) [Strack 1982]; 1-O-sinapoyl-beta-D-glucose + choline -> D-glucose + sinapoylcholine (product: i.e. sinapine) [Regenbrecht 1985]
Metals and ions in Raphanus sativus: no requirement for divalent cations [Gräwe 1986]
Inhibitors (-) in Raphanus sativus: Ca2+ (strong, above 5 mM) [Gräwe 1986]; Co2+ (strong, above 5 mM) [Gräwe 1986]; dithioerythritol [Gräwe 1986]; dithiothreitol [Gräwe 1986]; EDTA [Gräwe 1986]; Mn2+ (strong, above 5 mM) [Gräwe 1986]; SDS [Gräwe 1986]
KM in Raphanus sativus: 0.11 mM for 1,2-Di-O-sinapoyl-beta-D-glucose [Gräwe 1986]; 0.48 mM for 1-O-sinapoyl-beta-D-glucose [Gräwe 1986]; 5.3 mM for choline [Gräwe 1986]; 0.3 mM for 1-O-sinapoyl-beta-D-glucose [Strack 1982]; 7.64 mM for choline [Strack 1982]
Specific activity in Raphanus sativus: 0.486 µmol/min/mg (partially purified enzyme) [Gräwe 1986]; Tris buffer is unusable for enzyme assay due to formation of side products [Strack 1982]; distribution [Regenbrecht 1985]
Source tissue in Raphanus sativus: seed (immature dark-green) [Gräwe 1986, Strack 1982, Regenbrecht 1985]; seed (20% activity in mature seeds compared to immature seeds) [Gräwe 1986]
Molecular weight in Raphanus sativus: 60000 Da (gel filtration) [Gräwe 1986]
pH optimum in Raphanus sativus: 7.2 [Gräwe 1986]; 7 (about) [Strack 1982]
pH range in Raphanus sativus: 5.5-10 [Gräwe 1986]; 5.3-9 (about half-maximal activity at pH 5.3 and pH 9.0) [Strack 1982]
Temperature optimum in Raphanus sativus: 45 °C [Gräwe 1986]
Storage in Raphanus sativus: -20°C, crude extract, 1 week, loss of 20% activity [Gräwe 1986, Strack 1982]; -20°C, partially purified, 2 weeks upon repeated freezing and thawing [Gräwe 1986]
Purification in Raphanus sativus: partially [Gräwe 1986]
Natural substrates and products in Sinapis alba: 1-O-sinapoyl-beta-D-glucose + choline -> D-glucose + sinapoylcholine (involved in sinapine biosynthesis) [Gräwe 1986]; 1-O-sinapoyl-beta-D-glucose + choline -> D-glucose + sinapoylcholine [Regenbrecht 1985]
Substrates and products in Sinapis alba: 1,2-di-O-sinapoyl-beta-D-glucose + choline -> 2-O-sinapoyl-beta-D-glucose + sinapoylcholine (best donor substrate) [Gräwe 1986]; 1-feruloyl-beta-D-glucose + choline -> D-glucose + feruloylcholine [Gräwe 1986]; 1-O-sinapoyl-beta-D-glucose + choline -> D-glucose + sinapoylcholine (no donors are 1-benzoylglucose, 1-galloylglucose, 6-sinapoylglucose, 3-sinapoylfructose; product: i.e. sinapine) [Gräwe 1986]; 1-O-sinapoyl-beta-D-glucose + choline -> D-glucose + sinapoylcholine (absolute acceptor specificity towards choline; product: i.e. sinapine) [Gräwe 1986]; 1-p-coumaroyl-beta-D-glucose + choline -> D-glucose + p-coumaroylcholine [Gräwe 1986]; 1-O-sinapoyl-beta-D-glucose + choline -> D-glucose + sinapoylcholine (product: i.e. sinapine) [Regenbrecht 1985]
Metals and ions in Sinapis alba: no requirement for divalent cations [Gräwe 1986]
Inhibitors (-) in Sinapis alba: Ca2+ (strong, above 5 mM) [Gräwe 1986]; Co2+ (strong, above 5 mM) [Gräwe 1986]; dithioerythritol [Gräwe 1986]; dithiothreitol [Gräwe 1986]; EDTA [Gräwe 1986]; Mn2+ (strong, above 5 mM) [Gräwe 1986]; SDS [Gräwe 1986]
KM in Sinapis alba: 0.2 mM for 1,2-Di-O-sinapoyl-beta-D-glucose [Gräwe 1986]; 0.71 mM for 1-O-sinapoyl-beta-D-glucose [Gräwe 1986]; 6.5 mM for choline [Gräwe 1986]
Specific activity in Sinapis alba: 0.258 µmol/min/mg (partially purified enzyme) [Gräwe 1986]; distribution [Regenbrecht 1985]
Source tissue in Sinapis alba: seed (immature dark-green) [Gräwe 1986, Regenbrecht 1985]; seed (20% activity in mature seeds compared to immature seeds) [Gräwe 1986]
Molecular weight in Sinapis alba: 60000 Da (gel filtration) [Gräwe 1986]
pH optimum in Sinapis alba: 7.6 [Gräwe 1986]
pH range in Sinapis alba: 5.5-10 [Gräwe 1986]
Temperature optimum in Sinapis alba: 45 °C [Gräwe 1986]
Storage in Sinapis alba: -20°C, crude extract, 1 week, loss of 20% activity [Gräwe 1986]; -20°C, partially purified, 2 weeks upon repeated freezing and thawing [Gräwe 1986]
Purification in Sinapis alba: partially [Gräwe 1986]
Natural substrates and products in Arabidopsis sp.: 1-O-sinapoyl-beta-D-glucose + choline -> D-glucose + sinapoylcholine (enzyme functions in sinapate ester synthesis) [Shirley 2003]
Substrates and products in Arabidopsis sp.: 1-O-caffeoyl-beta-D-glucose + choline -> beta-D-glucose + caffeoylcholine [Shirley 2003]; 1-O-feruloyl-beta-D-glucose + choline -> beta-D-glucose + feruloylcholine [Shirley 2003]; 1-O-sinapoyl-beta-D-glucose + 2-methylaminoethanol -> beta-D-glucose + sinapoyl-2-methylaminoethanol [Shirley 2003]; 1-O-sinapoyl-beta-D-glucose + choline -> beta-D-glucose + sinapoylcholine [Shirley 2003]; 1-O-sinapoyl-beta-D-glucose + N,N-dimethylethanolamine -> beta-D-glucose + sinapoyl-N,N-dimethylethanolamine [Shirley 2003]; 1-O-sinapoyl-beta-D-glucose + neopentyl alcohol -> beta-D-glucose + neopentylsinapate [Shirley 2003]; 1-O-sinapoyl-beta-D-glucose + Tris -> ? [Shirley 2003]; p-coumaroyl-beta-D-glucose + choline -> beta-D-glucose + coumaroylcholine [Shirley 2003]
KM in Arabidopsis sp.: 0.1 mM for 1-O-caffeoyl-beta-D-glucose (pH 7.0, 30°C) [Shirley 2003]; 0.16 mM for 1-O-sinapoyl-beta-D-glucose (pH 7.0, 30°C) [Shirley 2003]; 0.41 mM for 1-O-feruloyl-beta-D-glucose (pH 7.0, 30°C) [Shirley 2003]; 1.9 mM for p-coumaroyl-beta-D-glucose (pH 7.0, 30°C) [Shirley 2003]; 3.2 mM for choline (pH 7.0, 30°C) [Shirley 2003]; 19 mM for N,N-dimethylethanolamine (pH 7.0, 30°C) [Shirley 2003]; 25 mM for neopentyl alcohol (pH 7.0, 30°C) [Shirley 2003]; 105 mM for Tris (pH 7.0, 30°C) [Shirley 2003]; 245 mM for 2-Methylaminoethanol (pH 7.0, 30°C) [Shirley 2003]
Post-translational modification in Arabidopsis sp.: proteolytic modification (the 50000 Da mature protein is proteolytically processed in yeast and in planta, most likely resulting in the production of a heterodimer derived from a 30000 Da and a 17000 Da polypeptide) [Shirley 2003]
Storage in Arabidopsis sp.: -20°C, stable at -20°C glycerol for several months without loss of activity [Shirley 2003]
Cloning in Arabidopsis sp.: expression in a Saccharomyces cerevisiae expression system that lacks the carboxypeptodase Y gene and is defective in vacuolar targeting, resulting in secretion of heterologously expressed SCT [Shirley 2003]
Reaction and mechanism in Arabidopsis thaliana: 1-O-sinapoyl-beta-D-glucose + choline = D-glucose + sinapoylcholine (Ser-His-Asp catalytic triad, catalytic mechanism, a double displacement ping-pong mechanism would require water exclusion from the active center to prevent hydrolysis, overview. Since this assumption is not supported by the SCT structure model) [Milkowski 2010]
Natural substrates and products in Arabidopsis thaliana: 1-O-sinapoyl-beta-D-glucose + choline -> D-glucose + sinapoylcholine [Huang 2008, Milkowski 2010]
Function in Arabidopsis thaliana: evolution (evolutionary ancestry of the sinapoyltransferases sinapoylglucose:L-malate sinapoyltransferase and sinapoylglucose:choline sinapoyltransferase with serine carboxypeptidases, molecular mechanisms, overview) [Milkowski 2010]; malfunction (a T-DNA insertion mutant lacking SCT activity reveals increased betaine levels in seeds due to increased endogenous choline supply as a consequence of blocked sinapine synthesis) [Milkowski 2010]; metabolism (1-O-sinapoylglucose, produced by UDP-glucose:sinapate glucosyltransferase, SGT EC 2.4.1.120, during seed development, is converted to sinapine by sinapoylglucose:choline sinapoyltransferase, SCT, and hydrolyzed by sinapoylcholine (sinapine) esterase, SCE, in germinating seeds. The released sinapate feeds via sinapoylglucose into the biosynthesis of sinapoylmalate in the seedlings catalyzed by sinapoylglucose:L-malate sinapoyltransferase, SMT, pathway of sinapate ester biosynthesis, overview. The metabolic pool size of sinapoylglucose in brassicaceous plants is dependent on its turnover rate, developmentally regulated via differential expression of enzymes involved) [Milkowski 2010]; physiological function (in brassicaceous plants like Arabidpsis thaliana and Brassica napus sinapate is channelled via 1-O-sinapoyl-beta-glucose to various sinapate esters of which 2-O-sinapoyl-L-malate, a proven UV-shielding component, partially accumulates in vacuoles of the leaf epidermis) [Milkowski 2010]
Expression in Arabidopsis thaliana: down-regulated (the T-DNA insertion mutant lacks SCT activity in the seed) [Huang 2008]
Source tissue in Arabidopsis thaliana: seed [Huang 2008, Milkowski 2010]
Variants in Arabidopsis thaliana: T-DNA insertion (mutant, lacking SCT activity in the seed) [Huang 2008]; metabolic engineering by dsRNAi technique allowing effient gene silencing in a polyploid genetic background, silencing SCT. Suppression of SCT in Arabidopsis thaliana results in a reduction of seed sinapine content by 52% compared to the wild-type. Construction of a T-DNA insertion mutant lacking SCT activity [Milkowski 2010]
Molecular weight in Arabidopsis thaliana: structure model of 1-O-sinapoyl-beta-glucose:choline sinapoyltransferase based on homology with serine carboxypeptidases.The model confirms the main functional elements conserved within the SCPL protein family, i.e. hydrolase fold, catalytic triad, oxyanion hole and substrate recognition site [Stehle 2006]
Crystal structure in Arabidopsis thaliana: structure model of 1-O-sinapoyl-beta-glucose:choline sinapoyltransferase based on homology with serine carboxypeptidases.The model confirms the main functional elements conserved within the SCPL protein family, i.e. hydrolase fold, catalytic triad, oxyanion hole and substrate recognition site [Stehle 2006]
Cloning in Arabidopsis thaliana: expression in Saccharomyces cerevisiae [Stehle 2006]; DNA and amino acid sequence determination and analysis, phylogenetic analysis [Milkowski 2010]
Natural substrates and products in Berteroa incana / Capsella bursa-pastoris / Descurainia sophia / Eruca vesicaria subsp. sativa / Turritis glabra: 1-O-sinapoyl-beta-D-glucose + choline -> D-glucose + sinapoylcholine [Regenbrecht 1985]
Substrates and products in Berteroa incana / Capsella bursa-pastoris / Descurainia sophia / Eruca vesicaria subsp. sativa / Turritis glabra: 1-O-sinapoyl-beta-D-glucose + choline -> D-glucose + sinapoylcholine (product: i.e. sinapine) [Regenbrecht 1985]
Specific activity in Berteroa incana / Capsella bursa-pastoris / Descurainia sophia / Eruca vesicaria subsp. sativa / Turritis glabra: distribution [Regenbrecht 1985]
Source tissue in Berteroa incana / Capsella bursa-pastoris / Descurainia sophia / Eruca vesicaria subsp. sativa / Turritis glabra: seed [Regenbrecht 1985]
Natural substrates and products in Biscutella lyrata / Isatis tinctoria / Malcomia africana / Matthiola incana / Neslia paniculata / Raphanus raphanistrum / Rapistrum rugosum / Sinapis arvensis: 1-O-sinapoyl-beta-D-glucose + choline -> D-glucose + sinapoylcholine [Regenbrecht 1985]
Substrates and products in Biscutella lyrata / Isatis tinctoria / Malcomia africana / Matthiola incana / Neslia paniculata / Raphanus raphanistrum / Rapistrum rugosum / Sinapis arvensis: 1-O-sinapoyl-beta-D-glucose + choline -> D-glucose + sinapoylcholine (product: i.e. sinapine) [Regenbrecht 1985]
Specific activity in Biscutella lyrata / Isatis tinctoria / Malcomia africana / Matthiola incana / Neslia paniculata / Raphanus raphanistrum / Rapistrum rugosum / Sinapis arvensis: distribution [Regenbrecht 1985]
Source tissue in Biscutella lyrata / Isatis tinctoria / Malcomia africana / Matthiola incana / Neslia paniculata / Raphanus raphanistrum / Rapistrum rugosum / Sinapis arvensis: seed [Regenbrecht 1985]
Natural substrates and products in Brassica sp. / Camelina sp. / Cheiranthus sp. / Lepidium sp. / Rorippa sp. / Sisymbrium sp.: 1-O-sinapoyl-beta-D-glucose + choline -> D-glucose + sinapoylcholine [Regenbrecht 1985]
Substrates and products in Brassica sp. / Camelina sp. / Cheiranthus sp. / Lepidium sp. / Rorippa sp. / Sisymbrium sp.: 1-O-sinapoyl-beta-D-glucose + choline -> D-glucose + sinapoylcholine (product: i.e. sinapine) [Regenbrecht 1985]
Specific activity in Brassica sp. / Camelina sp. / Cheiranthus sp. / Lepidium sp. / Rorippa sp. / Sisymbrium sp.: distribution [Regenbrecht 1985]
Source tissue in Brassica sp. / Camelina sp. / Cheiranthus sp. / Lepidium sp. / Rorippa sp. / Sisymbrium sp.: seed [Regenbrecht 1985]

Enzyme: EC 2.3.1.91: sinapoylglucose-choline O-sinapoyltransferase.
Class: Transferases > Acyltransferases > Transferring groups other than aminoacyl groups
Synonyms: 1-O-sinapoyl-beta-glucose:choline sinapoyltransferase, AtSCT, BnSCT, SCT, ScT1, ScT2, sinapine synthase, sinapoylglucose-choline sinapoyltransferase, sinapoylglucose: choline sinapoyltransferase, sinapoylglucose:B. napus choline sinapoyltransferase, sinapoylglucose:choline sinapoyltransferase, sinapoylglucose:choline sinapoyltransferase., sinapoyltransferase, sinapoylglucose-choline
KEGG pathways: Biosynthesis of secondary metabolites; Phenylpropanoid biosynthesis
MetaCyc pathways: sinapate ester biosynthesis
Protein in Brassica napus: cv. Westar [Vogt 1993, Regenbrecht 1985]; L. cv. Express [Milkowski 2004]; Q6TXD6 [Stehle 2006]; sct1 (A4VB84), sct2 (A4VB85) [Weier 2008]; studied in [Milkowski 2010]
Names used in Brassica napus: BnSCT [Milkowski 2004, Stehle 2006]; sinapoylglucose:B. napus choline sinapoyltransferase [Milkowski 2004]; 1-O-sinapoyl-beta-glucose:choline sinapoyltransferase [Stehle 2006, Weier 2008]; ScT1 [Weier 2008]; ScT2 [Weier 2008]; SCT [Milkowski 2010]; sinapoylglucose: choline sinapoyltransferase [Milkowski 2010]
Protein in Raphanus sativus: var. sativus cv. Saxa [Gräwe 1986, Strack 1982]; studied in [Regenbrecht 1985]
Names used in Raphanus sativus: SCT [Gräwe 1986, Strack 1982]
Protein in Sinapis alba: studied in [Gräwe 1986, Regenbrecht 1985]
Names used in Sinapis alba: SCT [Gräwe 1986]
Protein in Arabidopsis sp.: studied in [Shirley 2003]
Names used in Arabidopsis sp.: SCT [Shirley 2003]; sinapoylglucose:choline sinapoyltransferase [Shirley 2003]
Protein in Arabidopsis thaliana: SCPL19 (Q8VZU3) [Stehle 2006, Fraser 2005, Milkowski 2010]; SCPL19 (Q8VZU3) (serine carboxypeptidase-like 19, SCPL, also function as acyltransferase) [Huang 2008]
Names used in Arabidopsis thaliana: 1-O-sinapoyl-beta-glucose:choline sinapoyltransferase [Stehle 2006]; AtSCT [Stehle 2006]; sinapoylglucose:choline sinapoyltransferase. [Fraser 2005]; SCT [Huang 2008, Milkowski 2010]; sinapoylglucose: choline sinapoyltransferase [Huang 2008]; sinapoylglucose:choline sinapoyltransferase [Milkowski 2010]
Protein in Berteroa incana / Capsella bursa-pastoris / Descurainia sophia / Eruca vesicaria subsp. sativa / Turritis glabra: low activity [Regenbrecht 1985]
Protein in Biscutella lyrata / Isatis tinctoria / Malcomia africana / Matthiola incana / Neslia paniculata / Raphanus raphanistrum / Rapistrum rugosum / Sinapis arvensis: studied in [Regenbrecht 1985]
Protein in Brassica sp. / Camelina sp. / Cheiranthus sp. / Lepidium sp. / Rorippa sp. / Sisymbrium sp.: overview [Regenbrecht 1985]

References:
[Gräwe 1986] Gräwe, W.; Strack, D. Partial purification and some properties of 1-sinapoylglucose: choline sinapoyltransferase (sinapine synthase) from seeds of Raphanus sativus L. and Sinapis alba L. (1986), Z. Naturforsch. C, 41, 28-33.
[Strack 1982] Strack, D.; Knogge, W.; Dahlbender, B. Enzymatic synthesis of sinapine from 1-O-sinapoyl-beta-D-glucose and choline by a cell-free system from developing seeds of red radish (Raphanus sativus L. var. sativus) (1982), Z. Naturforsch. C, 38, 21-27.
[Vogt 1993] Vogt, T.; Aebershold, R.; Ellis, B. Purification and characterization of sinapine synthase from seeds of Brassica napus (1993), Arch. Biochem. Biophys., 300, 622-628.
[Regenbrecht 1985] Regenbrecht, J.; Strack, D. Distribution of 1-sinapoylglucose:choline sinapoyltransferase activity in the Brassicaceae (1985), Phytochemistry, 24, 407-410.
[Shirley 2003] Shirley, A.M.; Chapple, C. Biochemical characterization of sinapoylglucose:choline sinapoyltransferase, a serine carboxypeptidase-like protein that functions as an acyltransferase in plant secondary metabolism (2003), J. Biol. Chem., 278, 19870-19877.
[Milkowski 2004] Milkowski, C.; Baumert, A.; Schmidt, D.; Nehlin, L.; Strack, D. Molecular regulation of sinapate ester metabolism in Brassica napus: expression of genes, properties of the encoded proteins and correlation of enzyme activities with metabolite accumulation (2004), Plant J., 38, 80-92.
[Stehle 2006] Stehle, F.; Brandt, W.; Milkowski, C.; Strack, D. Structure determinants and substrate recognition of serine carboxypeptidase-like acyltransferases from plant secondary metabolism (2006), FEBS Lett., 580, 6366-6374.
[Fraser 2005] Fraser, C.M.; Rider, L.W.; Chapple, C. An expression and bioinformatics analysis of the Arabidopsis serine carboxypeptidase-like gene family (2005), Plant Physiol., 138, 1136-1148.
[Weier 2008] Weier, D.; Mittasch, J.; Strack, D.; Milkowski, C. The genes BnSCT1 and BnSCT2 from Brassica napus encoding the final enzyme of sinapine biosynthesis: molecular characterization and suppression (2008), Planta, 227, 375-385.
[Huang 2008] Huang, J.; Rozwadowski, K.; Bhinu, V.S.; Schaefer, U.; Hannoufa, A. Manipulation of sinapine, choline and betaine accumulation in Arabidopsis seed: Towards improving the nutritional value of the meal and enhancing the seedling performance under environmental stresses in oilseed crops (2008), Plant Physiol. Biochem., 46, 647-654.
[Milkowski 2010] Milkowski, C.; Strack, D. Sinapate esters in brassicaceous plants: biochemistry, molecular biology, evolution and metabolic engineering (2010), Planta, 232, 19-35.